# beta-lactamase class D OXA-184
KEGG ortholog K22331
Symbol: blaOXA-184
EC: 3.5.2.6

Pathways:
  beta-Lactam resistance (map01501)

Functional classification:
  KEGG Orthology (KO) > Brite Hierarchies > Protein families: signaling and cellular processes > Antimicrobial resistance genes
  Enzymes > 3. Hydrolases > 3.5  Acting on carbon-nitrogen bonds, other than peptide bonds > 3.5.2  In cyclic amides > 3.5.2.6  beta-lactamase
  Antimicrobial resistance genes > Gene variants > beta-Lactamase genes > Class D [MT]
  Antimicrobial resistance: KEGG signatures [br01600.html] > Signature KOs for antimicrobial resistance

Cross-references:
  COG: COG2602
  GO: 0008800 0008658

References:
  Weis AM et al. Genomic Comparison of Campylobacter spp. and Their Potential for Zoonotic Transmission between Birds, Primates, and Livestock. Appl Environ Microbiol 82:7165-7175 (2016) doi:10.1128/AEM.01746-16
